Chromanol 293B
KEGG compound C13820

## Properties
- Formula: C15H20N2O4S
- Exact mass: 324.1144
- Mol weight: 324.40

## Pathways
- Potassium channel blocking and opening drugs (map07232)

## Cross-references
- CAS: 163163-23-3
- PubChem: 854065
- NIKKAJI: J758.770H
